BioModels MODEL1172940336: DePaor1986_CirculatoryAutoregulation

Publication: doi:10.1080/00207178608933494, doi:10.1080%2F00207178608933494

This a model from the article:
A feedback oscillator model for circulatory autoregulation
Annraoi M. De Paor, Patrick Timmons International Journal of Control 1986 43(2):679-688 doi:10.1080/00207178608933494 ,
Abstract:
Circulatory autregulation is the phenomenon whereby an isolated organ can maintain a constant or almost-constant blood flow rate over a range of perfusion pressures. A mathematical model is developed, based on work reported in the physiological literature, and tuned to show that autoregulation can be accomplished by pressure-induced oscillations in arteriolar radius. Various features known lo be exhibited by skeletal muscle and by stretch receptors are incorporated in the model of smooth muscle surrounding the arterioles.
This model was taken from the CellML repository and automatically converted to SBML.
The original model was: Annraoi M. De Paor, Patrick Timmons, (1986) - version03
The original CellML model was created by:
Lloyd, Catherine, May
The University of Auckland
The Bioengineering Institute


Rules and equations
- d(r)/dt = beta * (p * r - (alpha * (r - r0)^2 * ur0 + m))
- d(x1)/dt = (y - x1) / t1
- d(x2)/dt = (q - x2) / t2
- d(x3)/dt = (x2 - x3) / t2
- d(h)/dt = (f - h) / t4
- f = a * p * r^4
- y = (r - r1) * ur1
- z = (y - x1) / t1
- q = k * (1 - exp(-d * z)) * uz
- m = x3 * phi
- phi = {0 if r < 0.25; 0 if r > 2; otherwise 1 - 1.30612 * (r - 1.125) * (r - 1.125)}
- ur0 = {1 if r > r0; otherwise 0}
- ur1 = {1 if r > r1; otherwise 0}
- uz = {1 if z > 0; otherwise 0}

Parameters
time_environment (time); a = 1; r = 0.5; beta = 1 pertime; alpha = 1; x1 = 0; d = 5; k = 10.5; x2 = 0; x3 = 0; h = 0; r0 = 0.5
r1 = 1.2; t1 = 0.1 time; t2 = 0.5 time; t4 = 20 time; p = 1.05